C1x-C1y:*-O1a:C1y+C1y-C1y+C1y; C1z-C1z:C1a+*-*+O2x:C1y+C1y+C1y-C1y+C1y+C1y; O1a-O2x:*-C1z:C1y-C1y
KEGG reaction class RC03143 (atom-type changes at the reaction centre, the different atoms and the matched atoms)

[Substrate-product pairs]
- Terpendole E / 13-Desoxyterpendole I

[Reactions]
- Terpendole E + 4 NADPH + 4 Oxygen + 4 H+ <=> 13-Desoxyterpendole I + Formate + 4 NADP+ + 5 H2O (R10376)

[Pathways]
- Indole diterpene alkaloid biosynthesis (rn00403)
- Biosynthesis of secondary metabolites (rn01110)

[Orthologs]
- cytochrome P450 monooxygenase [EC:1.14.13.-] (K18392)
